T cell receptor signaling pathway showing the annotated and non-annotated proteins
Characterization of the rainbow trout spleen transcriptome and identification of immune-related genes. Ali Ali, et al. Front Genet. 2014;5:348. PMC4196580, Figure 8

T cell receptor signaling pathway showing the annotated and non-annotated proteins. Proteins appearing in our transcriptome are represented in green color and absent proteins in white color.

Automatic matches of the figure's words to Homo sapiens gene names (unchecked): CBL, CD48, LCK, FYN, LAT, ITK, GRB2, CDK4, BCL10, CD28
